Biosynthesis of vancomycin group antibiotics (pathway)

ModelSEED model template for fungi. Each reaction is followed by the functional roles that bring it into a model.

O2 + 3,5-Dihydroxyphenylacetyl-CoA <=> CoA + H+ + 3,5-Dihydroxyphenylglyoxylate (rxn04473; conditional)
Pyridoxamine phosphate + 3,5-Dihydroxyphenylglyoxylate <=> Pyridoxal phosphate + 3,5-Dihydroxy-phenylglycine (rxn04483; conditional)
Pyridoxamine phosphate + dTDP 1-ester with (6R)-5,6-dihydro-4-hydroxy-6-methyl-5-oxo-2H-pyran <=> Pyridoxal phosphate + dTDP-3-amino-2,3,6-trideoxy-D-threo-hexopyranos-4-ulose (rxn04480; gapfilling)
S-Adenosyl-L-methionine + dTDP-3-amino-2,3,6-trideoxy-D-threo-hexopyranos-4-ulose <=> S-Adenosyl-homocysteine + H+ + dTDP-3-amino-2,3,6-trideoxy-C-methyl-D-erythro-hexopyranos-4-ulose (rxn04476; gapfilling)
dTDP-3-amino-2,3,6-trideoxy-C-methyl-D-erythro-hexopyranos-4-ulose <=> dTDP-L-4-oxovancosamine (rxn04477; gapfilling)
NADPH + H+ + dTDP-L-4-oxovancosamine <=> NADP + dTDP-L-epivancosamine (rxn04478; gapfilling)
L-Tyrosine + 4-Hydroxybenzoylformate <=> p-hydroxyphenylpyruvate + L-4-Hydroxyphenylglycine (rxn04475; conditional)
O2 + p-hydroxyphenylpyruvate <=> CO2 + (S)-4-Hydroxymandelate (rxn11674; conditional)
  requires: 4-hydroxymandelate synthase (EC 1.13.11.46)
FMN + (S)-4-Hydroxymandelate <=> FMNH2 + 4-Hydroxybenzoylformate (rxn04482; conditional)